Tyrosine-protein phosphatase non-receptor type 7 (PTPN7, UniProt P35236)

Organism: Homo sapiens
EC: 3.1.3.48

Function
Protein phosphatase that acts preferentially on tyrosine-phosphorylated MAPK1. Plays a role in the regulation of T and B-lymphocyte development and signal transduction.

Regulation
Tyrosine-protein phosphatase non-receptor type 7 inhibits (-) Mitogen-activated protein kinase 3 with Phosphate